ginkgolide C
Rattus norvegicus, Comparative Toxicogenomics Database, MeSH C058295

Ginkgolide C results in increased localization of protein:
- Nfe2l2 (PMID 35707280)

Interactions in context:
- ginkgolide C inhibits the reaction [Paraquat results in increased expression of BAX protein] (PMID 35707280)
- ginkgolide C inhibits the reaction [Paraquat results in decreased expression of BCL2 protein] (PMID 35707280)
- ginkgolide C inhibits the reaction [Paraquat results in decreased expression of BCL2L1 protein] (PMID 35707280)
- ginkgolide C inhibits the reaction [Paraquat results in increased expression of CASP3 protein] (PMID 35707280)
- ginkgolide C inhibits the reaction [Paraquat results in increased expression of CASP9 protein] (PMID 35707280)
- ginkgolide C inhibits the reaction [Paraquat results in decreased expression of CAT protein] (PMID 35707280)
- ginkgolide C inhibits the reaction [Paraquat results in increased expression of CKM protein] (PMID 35707280)
- ginkgolide C inhibits the reaction [Paraquat results in decreased expression of GCLM protein] (PMID 35707280)
- ginkgolide C promotes the reaction [Paraquat results in increased expression of HMOX1 protein] (PMID 35707280)
- [Paraquat co-treated with ginkgolide C] results in increased expression of HMOX1 protein (PMID 35707280)
- ginkgolide C inhibits the reaction [Paraquat results in increased expression of ICAM1 protein] (PMID 35707280)
- ginkgolide C inhibits the reaction [Paraquat results in increased expression of IL1B protein] (PMID 35707280)
- ginkgolide C inhibits the reaction [Paraquat results in increased expression of IL6 protein] (PMID 35707280)
- ginkgolide C inhibits the reaction [Paraquat results in increased expression of LDHA protein] (PMID 35707280)
- ginkgolide C inhibits the reaction [Paraquat results in increased activity of MPO protein] (PMID 35707280)
- ginkgolide C inhibits the reaction [Paraquat affects the localization of NFE2L2 protein] (PMID 35707280)
- ginkgolide C inhibits the reaction [Paraquat results in increased phosphorylation of NFKBIA protein] (PMID 35707280)
- ginkgolide C inhibits the reaction [Paraquat results in increased expression of NOS2 protein] (PMID 35707280)
- ginkgolide C inhibits the reaction [Paraquat results in decreased expression of NQO1 protein] (PMID 35707280)
- ginkgolide C inhibits the reaction [Paraquat affects the localization of RELA protein] (PMID 35707280)
- ginkgolide C inhibits the reaction [Paraquat results in increased localization of RELA protein] (PMID 35707280)
- ginkgolide C inhibits the reaction [Paraquat results in decreased expression of SOD1 protein] (PMID 35707280)
- ginkgolide C inhibits the reaction [Paraquat results in increased expression of TNF protein] (PMID 35707280)
- ginkgolide C inhibits the reaction [Paraquat results in increased expression of VCAM1 protein] (PMID 35707280)

Effects on cell and tissue processes:
- ginkgolide C inhibits the reaction [Paraquat results in decreased cell redox homeostasis], in Blood (PMID 35707280)
- ginkgolide C inhibits the reaction [Paraquat results in increased positive regulation of neutrophil extravasation], in Lung (PMID 35707280)
- ginkgolide C inhibits the reaction [Paraquat results in increased positive regulation of reactive oxygen species biosynthetic process], in Lung, Pulmonary Alveoli, Cell Line (PMID 35707280)
- NFE2L2 promotes the reaction [ginkgolide C inhibits the reaction [Paraquat results in increased positive regulation of reactive oxygen species biosynthetic process]], in Lung, Pulmonary Alveoli, Cell Line (PMID 35707280)
